oxiconazole
Chlorocebus aethiops, Comparative Toxicogenomics Database, MeSH C022155

Interactions in context:
- NR1I2 promotes the reaction [oxiconazole results in increased expression of CYP3A4 protein] (PMID 17998298)
- NR1I2 results in increased susceptibility to oxiconazole (PMID 17998298)
